Pathway: L-proline biosynthesis
Organism: Bartonella henselae (strain ATCC 49882 / DSM 28221 / CCUG 30454 / Houston 1) (Rochalimaea henselae)

Class: Amino-acid biosynthesis

Sub-pathway: L-glutamate 5-semialdehyde from L-glutamate
Step 1 of 2: Glutamate 5-kinase, gene proB (BH01570), UniProt Q6G4Z1, EC 2.7.2.11
  L-glutamate + ATP = L-glutamyl 5-phosphate + ADP [RHEA:14877]
  Location: Cytoplasm
  Evidence for the pathway: by sequence model
Step 2 of 2: Gamma-glutamyl phosphate reductase, gene proA (BH01580), UniProt Q6G4Z0, EC 1.2.1.41
  L-glutamate 5-semialdehyde + phosphate + NADP(+) = L-glutamyl 5-phosphate + NADPH + H(+) [RHEA:19541]
  Location: Cytoplasm
  Evidence for the pathway: by sequence model
